N-(tetracosanoyl)-sphing-4-enine-1-phosphocholine + H2O = N-tetracosanoyl-sphing-4-enine + phosphocholine + H(+)
Rhea reaction RHEA:45324

Left side:
- N-(tetracosanoyl)-sphing-4-enine-1-phosphocholine [N-lignoceroylsphingosine-1-phosphocholine]: CHEBI:83360; formula C47H95N2O6P, charge 0; SMILES CCCCCCCCCCCCC/C=C/[C@@H](O)[C@H](COP(=O)([O-])OCC[N+](C)(C)C)NC(=O)CCCCCCCCCCCCCCCCCCCCCCC
- H2O [water]: CHEBI:15377; formula H2O, charge 0; SMILES O
Right side:
- N-tetracosanoyl-sphing-4-enine [N-tetracosanoylsphingosine]: CHEBI:72965; formula C42H83NO3, charge 0; SMILES CCCCCCCCCCCCC/C=C/[C@@H](O)[C@H](CO)NC(=O)CCCCCCCCCCCCCCCCCCCCCCC
- phosphocholine [choline phosphate(1−)]: CHEBI:295975; formula C5H13NO4P, charge -1; SMILES C[N+](C)(C)CCOP(=O)([O-])[O-]
- H(+) [hydron]: CHEBI:15378; formula H, charge 1; SMILES [H+]
Reaction SMILES (left to right): CCCCCCCCCCCCC/C=C/[C@@H](O)[C@H](COP(=O)([O-])OCC[N+](C)(C)C)NC(=O)CCCCCCCCCCCCCCCCCCCCCCC.[H]O[H]>>CCCCCCCCCCCCC/C=C/[C@@H](O)[C@H](CO)NC(=O)CCCCCCCCCCCCCCCCCCCCCCC.C[N+](C)(C)CCOP(=O)([O-])[O-].[H+]
Status: approved, chemically balanced.
Gene Ontology function: GO:0004767 sphingomyelin phosphodiesterase activity
Specific form of: a sphingomyelin + H2O = phosphocholine + an N-acylsphing-4-enine + H(+) (RHEA:19253)

Enzymes curated in Swiss-Prot (3 proteins, 3 organisms):
- Homo sapiens (Human): SMPD3, Sphingomyelin phosphodiesterase 3 (Q9NY59; physiological direction left-to-right; experimental; PMID:15051724)
- Mus musculus (Mouse): Smpd3, Sphingomyelin phosphodiesterase 3 (Q9JJY3; physiological direction left-to-right; experimental; PMID:15051724)
- Rattus norvegicus (Rat): Smpd3, Sphingomyelin phosphodiesterase 3 (O35049; physiological direction left-to-right; by similarity)

Literature: PMID:15051724
